L-glutamate degradation (via 4-aminobutanoate)
Source: HumanCyc, through Pathway Commons. Organism: Homo sapiens.
Pathway Commons derived these pairs by rule from the database's reactions. Any PMIDs belong to those reactions, and may not test the pair.

Network:
- L-glutamate(1-) is consumed under control of GAD1, GAD2 [PMID 1924293, 8088791, 10673368, 14691540, 16759710, 17767149]; GLUL [PMID 8551033, 9359847, 16267323, 18005987, 19895308].
- L-glutamate(1-) is used to produce gamma-aminobutyric acid zwitterion [PMID 14691540, 16759710, 17767149].
- Each of GAD1, GAD2 controls production of gamma-aminobutyric acid zwitterion [PMID 10673368, 14691540, 16759710, 17767149].
- GLUL controls production of gamma-aminobutyric acid zwitterion [PMID 19895308].

Genes (3): GAD1, GAD2, GLUL
Small molecules (2): L-glutamate(1-); gamma-aminobutyric acid zwitterion